Regulon: Cbei_4343 regulon
Organism: Clostridium botulinum A str. ATCC 3502
Source: RegPrecise 3
Regulator type: Transcription factor
Size: 4 genes in 2 operons
Method: comparative genomics reconstruction; positions are relative to the first gene's start codon
Biological process: Multidrug resistance; Multidrug efflux
Regulator family: GntR/Others
Regulator locus tag: CBO2918, CBO2066
Regulog: Cbei_4343 - Clostridia-1

Regulated operons:
Operon Cbei_4343
  Site: AACACATACTGTATATATTATATATATACAGTATGTACG at -61 (score 8.2)
  Cbei_4343 (CBO2918): Transcriptional regulator, GntR family
Operon Cbei_4343-BH0652-BH0653
  Site: TGTGTATAGTGTGTATTGTACATATACACACTGATTATG at -55 (score 6)
  Cbei_4343 (CBO2066): Transcriptional regulator, GntR family
  BH0652 (CBO2065): ABC-type multidrug transport system, ATPase component
  BH0653 (CBO2064): ABC-type multidrug transport system, permease component
